MNXR119756: reaction in the MetaNetX namespace

Reaction: (3E)-phycoerythrobilin + 2 H(+) = (3Z)-Phycoerythrobilin
Mass and charge balanced.
EC numbers: 5.2.1

The same reaction in each source database:
- MetaCyc RXN-15985: (3Z)-phycoerythrobilin => (3E)-phycoerythrobilin
- ModelSEED rxn46726: (3Z)-Phycoerythrobilin = (2R,3E)-phycoerythrobilin
